KEGG_GLYCOLYSIS_/_GLUCONEOGENESIS
Arabidopsis thaliana, PlantGSEA

Glycolysis / Gluconeogenesis

Glycolysis is the process of converting glucose into pyruvate and generating small amounts of ATP (energy) and NADH (reducing power). It is a central pathway that produces important precursor metabolites: six-carbon compounds of glucose-6P and fructose-6P and three-carbon compounds of glycerone-P, glyceraldehyde-3P, glycerate-3P, phosphoenolpyruvate, and pyruvate [MD:M00001]. Acetyl-CoA, another important precursor metabolite, is produced by oxidative decarboxylation of pyruvate [MD:M00679]. When the enzyme genes of this pathway are examined in completely sequenced genomes, the reaction steps of three-carbon compounds from glycerone-P to pyruvate form a conserved core module [MD:M00002], which is found in almost all organisms and which often corresponds to operon structures in bacterial genomes. Gluconeogenesis is a synthesis pathway of glucose from noncarbohydrate precursors. It is essentially a reversal of glycolysis with minor variations of alternative paths [MD:M00003].

Authors: Liming Lai and Xijin Ge
Collection: KEGG

Genes (87):
- FBA2 (fructose-bisphosphate aldolase 2)
- HKL3 (hexokinase-like 3)
- FBA5 (Aldolase superfamily protein)
- GAPCP-2 (glyceraldehyde-3-phosphate dehydrogenase of plastid 2)
- LOS2 (Enolase)
- PGM3 (Phosphoglucomutase/phosphomannomutase family protein)
- PFK7 (phosphofructokinase 7)
- ENO1 (enolase 1)
- HXK2 (hexokinase 2)
- iPGAM1 (Phosphoglycerate mutase, 2,3-bisphosphoglycerate-independent)
- HXK3 (hexokinase 3)
- AT3G13930 (Dihydrolipoamide acetyltransferase, long form protein)
- mtLPD2 (lipoamide dehydrogenase 2)
- HXK1 (hexokinase 1)
- PGM
- FBA8 (Aldolase superfamily protein)
- AT5G42740 (Sugar isomerase (SIS) family protein)
- TIM (triosephosphate isomerase)
- GAPCP-1 (glyceraldehyde-3-phosphate dehydrogenase of plastid 1)
- EMB3003 (2-oxoacid dehydrogenases acyltransferase family protein)
- AT1G32780 (GroES-like zinc-binding dehydrogenase family protein)
- AT5G63680 (Pyruvate kinase family protein)
- AT1G22430 (GroES-like zinc-binding dehydrogenase family protein)
- AT3G49160 (pyruvate kinase family protein)
- FBA7 (Aldolase superfamily protein)
- LPD1 (lipoamide dehydrogenase 1)
- ALDH2B4 (aldehyde dehydrogenase 2B4)
- AT5G42250 (Zinc-binding alcohol dehydrogenase family protein)
- PFK4 (phosphofructokinase 4)
- E1 ALPHA (pyruvate dehydrogenase complex E1 alpha subunit)
- ALDH3I1 (aldehyde dehydrogenase 3I1)
- AT1G54220 (Dihydrolipoamide acetyltransferase, long form protein)
- PGK (phosphoglycerate kinase)
- AT3G50520 (Phosphoglycerate mutase family protein)
- AT3G47800 (Galactose mutarotase-like superfamily protein)
- HOT5 (GroES-like zinc-binding dehydrogenase family protein)
- AT3G04050 (Pyruvate kinase family protein)
- AT4G17260 (Lactate/malate dehydrogenase family protein)
- PFK6 (phosphofructokinase 6)
- iPGAM2 (Phosphoglycerate mutase, 2,3-bisphosphoglycerate-independent)
- AT1G64710 (GroES-like zinc-binding alcohol dehydrogenase family protein)
- FBA6 (Aldolase superfamily protein)
- AT3G25960 (Pyruvate kinase family protein)
- LTA3 (Dihydrolipoamide acetyltransferase, long form protein)
- HCEF1 (high cyclic electron flow 1)
- PDH-E1 BETA (pyruvate dehydrogenase E1 beta)
- AT3G55810 (Pyruvate kinase family protein)
- TPI (triosephosphate isomerase)
- AT4G33070 (Thiamine pyrophosphate dependent pyruvate decarboxylase family protein)
- IAR4 (thiamine diphosphate-binding fold (THDP-binding) superfamily protein)
- PFK1 (phosphofructokinase 1)
- ALDH2B7 (aldehyde dehydrogenase 2B7)
- PDE345 (Aldolase superfamily protein)
- GAPC1 (glyceraldehyde-3-phosphate dehydrogenase C subunit 1)
- PCK1 (phosphoenolpyruvate carboxykinase 1)
- PGM2 (Phosphoglucomutase/phosphomannomutase family protein)
- PKp3 (plastidial pyruvate kinase 3)
- AT1G56190 (Phosphoglycerate kinase family protein)
- PDC3 (pyruvate decarboxylase-3)
- PKP-BETA1 (plastidic pyruvate kinase beta subunit 1)
- AT5G15140 (Galactose mutarotase-like superfamily protein)
- AT5G01320 (Thiamine pyrophosphate dependent pyruvate decarboxylase family protein)
- FBA4 (Aldolase superfamily protein)
- AT3G52990 (Pyruvate kinase family protein)
- MAB1 (Transketolase family protein)
- AT4G16155 (dihydrolipoamide dehydrogenase)
- ACS (acetyl-CoA synthetase)
- PGK1 (phosphoglycerate kinase 1)
- PCK2 (phosphoenolpyruvate carboxykinase 2)
- AT2G34590 (Transketolase family protein)
- ADH1 (alcohol dehydrogenase 1)
- PGI1 (phosphoglucose isomerase 1)
- AT5G08570 (Pyruvate kinase family protein)
- FBP (Inositol monophosphatase family protein)
- AT1G22440 (Zinc-binding alcohol dehydrogenase family protein)
- AT3G17940 (Galactose mutarotase-like superfamily protein)
- ALDH7B4 (aldehyde dehydrogenase 7B4)
- mtLPD1 (mitochondrial lipoamide dehydrogenase 1)
- AT4G26390 (Pyruvate kinase family protein)
- PDH-E1 ALPHA (pyruvate dehydrogenase E1 alpha)
- AT5G56350 (Pyruvate kinase family protein)
- GAPC2 (glyceraldehyde-3-phosphate dehydrogenase C2)
- PFK5 (phosphofructokinase 5)
- AT4G22110 (GroES-like zinc-binding dehydrogenase family protein)
- AT3G55650 (Pyruvate kinase family protein)
- PFK3 (phosphofructokinase 3)
- FBA1 (fructose-bisphosphate aldolase 1)
